A lipid-related gene of Arabidopsis thaliana (LIPID MAPS Proteome Database).

EC Number: 2.5.1.59
Summary: encodes the beta subunit of geranylgeranyl transferase (GGT-IB), involved in both ABA-mediated and auxin signaling pathways.
Biophysicochemical Properties: Kinetic parameters: KM=5.8 uM for CVIM substrate {ECO:0000269 PubMed:11500541, ECO:0000269 PubMed:20565889}; KM=3.5 uM for CVIQ substrate {ECO:0000269 PubMed:11500541, ECO:0000269 PubMed:20565889}; KM=19.0 uM for CVII substrate {ECO:0000269 PubMed:11500541, ECO:0000269 PubMed:20565889}; KM=17.2 uM for CVIL substrate {ECO:0000269 PubMed:11500541, ECO:0000269 PubMed:20565889}; Note=Kcat is 0.5 h(-1), 0.08 h(-1), 0.008 h(-1) and 0.012 h(-1) for CVIL, CVII, CVIQ and CVIM substrates, respectively.; pH dependence: Optimum pH is 7.9-8.5 for CTIL substrate. {ECO:0000269 PubMed:11500541, ECO:0000269 PubMed:20565889}; Temperature dependence: Optimum temperature is 30-37 degrees Celsius for CTIL substrate. {ECO:0000269 PubMed:11500541, ECO:0000269 PubMed:20565889};
Catalytic Activity: Geranylgeranyl diphosphate + protein-cysteine = S-geranylgeranyl-protein + diphosphate.
Cofactor: Name=Zn(2+); Xref=ChEBI:CHEBI:29105; Evidence={ECO:0000250}; Note=Binds 1 zinc ion per subunit. {ECO:0000250};
Disruption Phenotype: No visible phenotype under normal growth conditions, but mutant plants have an enhanced response to abscisic acid (ABA)-mediated stomatal closure and increased lateral root formation in response to exogenous auxin. {ECO:0000269 PubMed:16183844}.
Function: Catalyzes the transfer of a geranyl-geranyl moiety from geranyl-geranyl pyrophosphate to a cysteine at the fourth position from the C-terminus of proteins having the C-terminal sequence Cys-aliphatic-aliphatic-X (CaaX). Seems to exclusively prenylate CaaX substrates with leucine in the terminal position. The beta subunit is responsible for peptide-binding. May negatively regulate abscisic acid (ABA) signaling in guard cells and auxin- induced lateral root initiation.
Function: Negatively regulates ABA signaling in guard cells. in negative regulation of auxin-induced lateral root initiation.
Similarity: Belongs to the protein prenyltransferase subunit beta family. {ECO:0000305}.
Similarity: Contains 4 PFTB repeats. {ECO:0000305}.
Subunit: Heterodimer of an alpha and a beta subunit. {ECO:0000250}.
Tissue Specificity: Expressed in roots, leaves, stems, flowers and siliques. {ECO:0000269 PubMed:11500541}.
GO function: CAAX-protein geranylgeranyltransferase activity (IMP); metal ion binding (IEA); protein heterodimerization activity (IPI)
GO process: negative regulation of abscisic acid-activated signaling pathway (TAS); protein geranylgeranylation (IMP); response to abscisic acid (IMP); response to auxin (IMP); response to water deprivation (IMP)
Domains: Prenyltransferase/squalene oxidase; Terpenoid cyclases/protein prenyltransferase alpha-alpha toroid

This is PGGT-I, geranylgeranyl transferase type-1 subunit beta (Arabidopsis thaliana).